# Metocurine
KEGG compound C07919

[Properties]
  Formula: C40H48N2O6
  Exact mass: 652.3512
  Mol weight: 652.82

[Pathways]
  Nicotinic cholinergic receptor antagonists (map07221)

[Cross-references]
  CAS: 5152-30-7
  PubChem: 10121
  ChEBI: 6900
  PDB-CCD: CU9[PDBj]
  NIKKAJI: J96.562F
